Reaction: FMNH2 (MNXM1107623) + a long-chain fatty aldehyde (MNXM726973) + O2 (MNXM735438) = FMN (MNXM1364148) + hnu (MNXM517) + a long-chain fatty acid (MNXM726854) + H2O (WATER)
Not balanced or not checked.
Compounds:
- FMNH2 (MNXM1107623; chebi:57618), C17H21N4O9P, charge -2, SMILES CC1=C(C)C=C2C(=C1)NC1=C(NC(=O)NC1=O)N2C[C@H](O)[C@H](O)[C@H](O)COP(=O)([O-])[O-]
- a long-chain fatty aldehyde (MNXM726973; metacycM:Long-Chain-Aldehydes), C13H25O*, charge 0, SMILES [*]CCCCCCCCCCCCC=O
- O2 (MNXM735438; chebi:15379), O2, charge 0, SMILES O=O
- FMN (MNXM1364148; chebi:58210), C17H18N4O9P, charge -3, SMILES CC1=C(C)C=C2C(=C1)N=C1C(=O)[N-]C(=O)N=C1N2C[C@H](O)[C@H](O)[C@H](O)COP(=O)([O-])[O-]
- hnu (MNXM517; chebi:30212)
- a long-chain fatty acid (MNXM726854; metacycM:Long-Chain-Fatty-Acids), C13H24O2*, charge -1, SMILES [*]CCCCCCCCCCCCC(=O)[O-]
- H2O (WATER; mnx:WATER), H2O, charge 0, SMILES [H]O[H]

The same reaction in each source database:
- MetaCyc: a long-chain fatty aldehyde + FMNH2 + dioxygen => a long-chain fatty acid + FMN + H2O + 2 H+ + hν

Names: bacterial luciferase
EC numbers: 1.14.14.3 (bacterial luciferase)
Source identifiers: MetaCyc ALKANAL-MONOOXYGENASE-FMN-LINKED-RXN
MetaNetX MNXR115689
